11-hydroxycucurbitadienol (cpd34762) in ModelSEED biochemistry

formula C30H50O2, charge 0, mass 442.724; SMILES CC(C)=CCC[C@@H](C)[C@H]1CC[C@@]2(C)[C@@H]3CC=C4[C@@H](CC[C@H](O)C4(C)C)[C@]3(C)[C@H](O)C[C@]12C; InChIKey BXJMMHFVUAQJBV-WSZKGZBVSA-N

Synonyms: (1S,4R)-9beta,10,14-trimethyl-4,9-cyclo-9,10-secocholesta-5,24-diene-1,11alpha-diol; (1S,4R,9beta,11alpha)-9,10,14-trimethyl-4,9-cyclo-9,10-secocholesta-5,24-diene-1,11-diol; 10alpha-cucurbita-5,24-diene-3beta,11alpha-diol; cucurbita-5,24-dien-3,11-diol

MetaCyc CPD-20417; ChEBI 138972

Formed in:
- O2 + Reduced flavin + Cucurbitadienol <=> H2O + H+ + Flavin + 11-hydroxycucurbitadienol (rxn46930)
- O2 + Cucurbitadienol + reduced [NADPH--hemoprotein reductase] <=> H2O + H+ + 11-hydroxycucurbitadienol + oxidized [NADPH--hemoprotein reductase] (rxn53913)
Consumed in:
- O2 + Reduced flavin + 11-hydroxycucurbitadienol <=> 2 H2O + H+ + Flavin + 11-oxocucurbitadienol (rxn47709)
- O2 + 11-hydroxycucurbitadienol + reduced [NADPH--hemoprotein reductase] <=> 2 H2O + H+ + 11-oxocucurbitadienol + oxidized [NADPH--hemoprotein reductase] (rxn53914)
- 11-hydroxycucurbitadienol => (23R)-cucurbit-5-ene-3beta,11alpha,23,25-tetraol (rxn59409)